Vancomycin (USP)
KEGG drug D00212
Also called: Vancocin (TN)

Properties:
Formula: C66H75Cl2N9O24
Exact mass: 1447.4302
Mol weight: 1449.25
Source: Amycolatopsis orientalis, Streptomyces orientalis

Efficacy:
Antibacterial, Cell wall biosynthesis inhibitor

Targets:
peptidoglycan (D-Ala-D-Ala)

Pathways of the targets:
Peptidoglycan biosynthesis (ko00550)

Interactions:
Biosynthesis
map01055  Biosynthesis of vancomycin group antibiotics

Class:
Antibacterial
DG01580  Glycopeptide antibiotic

Classification:
Anatomical Therapeutic Chemical (ATC) classification > A ALIMENTARY TRACT AND METABOLISM > A07 ANTIDIARRHEALS, INTESTINAL ANTIINFLAMMATORY/ANTIINFECTIVE AGENTS > A07A INTESTINAL ANTIINFECTIVES > A07AA Antibiotics > A07AA09 Vancomycin
Anatomical Therapeutic Chemical (ATC) classification > J ANTIINFECTIVES FOR SYSTEMIC USE > J01 ANTIBACTERIALS FOR SYSTEMIC USE > J01X OTHER ANTIBACTERIALS > J01XA Glycopeptide antibacterials > J01XA01 Vancomycin
Anatomical Therapeutic Chemical (ATC) classification > S SENSORY ORGANS > S01 OPHTHALMOLOGICALS > S01A ANTIINFECTIVES > S01AA Antibiotics > S01AA28 Vancomycin
Drug groups > Antibacterial > DG01580  Glycopeptide antibiotic > DG00086  Vancomycin
Antimicrobials > Antibacterials > Cell wall biosynthesis inhibitor, other > Glycopeptide

Comment:
Natural product
Glycopeptide
Vancomycin makes complex formation with D-alanyl-D-alanine of Peptidoglycan, and inhibites cross-link between protein and peptideglycan.
Same as: C06689
ATC code: A07AA09 J01XA01 S01AA28
Chemical structure group: DG00086
Product (DG00086): D00926<JP/US>

Cross-references:
CAS: 1404-90-6
PubChem: 7847279
LigandBox: D00212
NIKKAJI: J34.275K
